Activation of TGFB requires liberation of the TGFB dimer from an inactive latent complex with the LAP
TGF-β signaling in fibrosis. Anna Biernacka, et al. Growth Factors. ;29(5):196-202. PMC4408550, Figure 1

Activation of TGF-β requires liberation of the TGF-β dimer from an inactive latent complex with the LAP (see text). TGF-β signals through Smad-dependent and Smad-independent pathways. Activation of the canonical ALK5/Smad3 pathway plays a central role in the pathogenesis of fibrosis. Smad-independent pathways may regulate Smad signaling or exert direct fibrogenic actions.

Candidate Homo sapiens genes, from OCR of the figure and alias matching: FURIN, PLG, LAP, RHOA
